Relations of Homo sapiens NPFFR1 in Comparative Toxicogenomics Database, through Pathway Commons

NPFFR1 is affected by 4,4'-sulfonyldiphenol [PMID 31601247]; Resveratrol [PMID 23557933]; benzo[a]pyrene [PMID 27901495]; sodium arsenite [PMID 34032870].